Pathway: XMP biosynthesis via de novo pathway
Organism: Vigna unguiculata (Cowpea)

Class: Purine metabolism

Sub-pathway: XMP from IMP
Step 1 of 1: Inosine-5'-monophosphate dehydrogenase, gene impdh, UniProt Q84XA3, EC 1.1.1.205
  IMP + NAD(+) + H2O = XMP + NADH + H(+) [RHEA:11708]
  Cofactors: K(+)
  Regulation: Mycophenolic acid (MPA) is a non-competitive inhibitor that prevents formation of the closed enzyme conformation by binding to the same site as the amobile flap. In contrast, mizoribine monophosphate (MZP) is a competitive inhibitor that induces the closed conformation. MPA is a potent inhibitor of mammalian IMPDHs but a poor inhibitor of the bacterial enzymes. MZP is a more potent inhibitor of bacterial IMPDH.
  Location: Cytoplasm
  Evidence for the pathway: by sequence model
